Molybdopterin biosynthesis in Staphylococcus aureus (strain MSSA476)

Class: Cofactor biosynthesis

Member: GTP 3',8-cyclase, gene moaA (SAS2158), UniProt Q6G754, EC 4.1.99.22
  GTP + AH2 + S-adenosyl-L-methionine = (8S)-3',8-cyclo-7,8-dihydroguanosine 5'-triphosphate + 5'-deoxyadenosine + L-methionine + A + H(+) [RHEA:49576]
  Cofactors: [4Fe-4S] cluster
  Function: Catalyzes the cyclization of GTP to (8S)-3',8-cyclo-7,8-dihydroguanosine 5'-triphosphate.
  Evidence for the pathway: by sequence model
Member: Molybdenum cofactor biosynthesis protein B, gene moaB (SAS2165), UniProt Q6G747
  Function: May be involved in the biosynthesis of molybdopterin.
Member: Cyclic pyranopterin monophosphate synthase, gene moaC (SAS2164), UniProt Q6G748, EC 4.6.1.17
  (8S)-3',8-cyclo-7,8-dihydroguanosine 5'-triphosphate = cyclic pyranopterin phosphate + diphosphate [RHEA:49580]
  Function: Catalyzes the conversion of (8S)-3',8-cyclo-7,8-dihydroguanosine 5'-triphosphate to cyclic pyranopterin monophosphate (cPMP).
  Evidence for the pathway: by sequence model
Member: Molybdopterin synthase catalytic subunit, gene moaE (SAS2161), UniProt Q6G751, EC 2.8.1.12
  2 [molybdopterin-synthase sulfur-carrier protein]-C-terminal-Gly-aminoethanethioate + cyclic pyranopterin phosphate + H2O = molybdopterin + 2 [molybdopterin-synthase sulfur-carrier protein]-C-terminal Gly-Gly + 2 H(+) [RHEA:26333]
  Function: Converts molybdopterin precursor Z into molybdopterin. This requires the incorporation of two sulfur atoms into precursor Z to generate a dithiolene group. The sulfur is provided by MoaD (By similarity).
Member: Molybdopterin molybdenumtransferase, gene moeA (SAS2163), UniProt Q6G749, EC 2.10.1.1
  adenylyl-molybdopterin + molybdate = Mo-molybdopterin + AMP + H(+) [RHEA:35047]
  Cofactors: Mg(2+)
